Lysyl oxidase homolog 2 (gene LOXL2, UniProt Q9Y4K0, HMDBP08250, locus 8p21.3); also called Lysyl oxidase-like protein 2, Lysyl oxidase-related protein 2, Lysyl oxidase-related protein WS9-14

Organism: Homo sapiens
EC: 1.4.3.13
Location: Secreted; extracellular space (Potential)
General function: Involved in copper ion binding
Specific function: Mediates the post-translational oxidative deamination of lysine residues on target proteins leading to the formation of deaminated lysine (allysine). When secreted in extracellular matrix, promotes cross-linking of extracellular matrix proteins by mediating oxidative deamination of peptidyl lysine residues in precursors to fibrous collagen and elastin. Acts as a regulator of sprouting angiogenesis, probably via collagen IV scaffolding. When nuclear, acts as a transcription corepressor and specifically mediates deamination of trimethylated 'Lys-4' of histone H3 (H3K4me3), a specific tag for epigenetic transcriptional activation. Involved in epithelial to mesenchymal transition (EMT) via interaction with SNAI1 and participates in repression of E-cadherin, probably by mediating deamination of histone H3. Also involved in E-cadherin repression following hypoxia, a hallmark of epithelial to mesenchymal transition believed to amplify tumor aggressiveness, suggesting that it may play a role in tumor progression. Acts as a regulator of chondrocyte differentiation, probably by regulating expression of factors that control chondrocyte differentiation.
Domains: Lysyl_oxidase (PF01186), SRCR; (PF00530)

Reactions
Peptidyl-L-lysyl-peptide + Oxygen + Water = peptidyl-allysyl-peptide + Ammonia + Hydrogen peroxide (experimental data)

Associated metabolites
Copper; Docosanoyl-CoA; Oxygen; Water; Ammonia; Hydrogen peroxide; Elastin

Gene Ontology
Biological process: sprouting angiogenesis; transcription, DNA-dependent; cell adhesion; aging; response to hypoxia; negative regulation of transcription, DNA-dependent; collagen fibril organization; endothelial cell migration; endothelial cell proliferation; epithelial to mesenchymal transition; histone modification; positive regulation of chondrocyte differentiation; protein deamination
Cellular component: basement membrane; chromosome; extracellular space; membrane; nucleus
Component: cell part; membrane
Function: signal transducer activity; cation binding; metal ion binding; binding; catalytic activity; transition metal ion binding; molecular transducer activity; oxidoreductase activity, acting on the ch-nh2 group of donors; oxidoreductase activity; receptor activity; transmembrane receptor activity; ion binding; scavenger receptor activity; copper ion binding; oxidoreductase activity, acting on the ch-nh2 group of donors, oxygen as acceptor
Molecular function: chromatin binding; methylated histone residue binding; transcription corepressor activity; scavenger receptor activity; copper ion binding; protein-lysine 6-oxidase activity; electron carrier activity
Process: oxidation reduction; metabolic process

References
PMID 15489334, PMID 9079631, PMID 10212285